# PTP3

Organism: Saccharomyces cerevisiae S288C
Source: Gene Ontology annotations (SGD)

Targets (1):
- FUS3 (S000000112), mitogen-activated serine/threonine-protein kinase FUS3: target of protein tyrosine phosphatase activity, direct assay, during or as part of pheromone response MAPK cascade, PMID 9224718

Regulator gene: S000000877, tyrosine protein phosphatase PTP3
